MNXR174216: SMS1

Reaction: Ceramides (MNXM1106783) + Lecithin (MNXM1107699) = DIACYLGLYCEROL (MNXM1108365) + Sphingomyelins (MNXM682801)
Mass and charge balanced.
Compounds:
- Ceramides (MNXM1106783; seedM:cpd26685), C4H7NO3*2, charge 0, SMILES [*]C(=O)N[C@@H](CO)[C@@H]([*])O
- Lecithin (MNXM1107699; seedM:cpd11624), C10H18NO8P*2, charge 0, SMILES [*]C(=O)OCC(COP(=O)([O-])OCC[N+](C)(C)C)OC([*])=O
- DIACYLGLYCEROL (MNXM1108365; seedM:cpd26855), C5H6O5*2, charge 0, SMILES [*]C(=O)OCC(CO)OC([*])=O
- Sphingomyelins (MNXM682801; seedM:cpd28189), C9H19N2O6P*2, charge 0, SMILES [*]C(=O)N[C@@H](COP(=O)([O-])OCC[N+](C)(C)C)[C@@H]([*])O
EC numbers: 2.7.8.27 (sphingomyelin synthase)

The same reaction in each source database:
- ModelSEED rxn17724 (SMS1; 2.7.8.27-RXN.c; SM synthase; SMS2; ceramide:phosphatidylcholine cholinephosphotransferase; sphingomyelin synthase): Lecithin + Ceramides = DIACYLGLYCEROL + Sphingomyelins
